Text mining of the figure suggests these Homo sapiens genes: TH, APC, SRC, BAD, PIM2, PIM3

Caption: Proposed mechanism of action of Ole-4. In tumor cells, soluble molecules like growth factors, cytokines and integrins, constitutively signal for growth through their receptors (GPCR, IR, CR, RTK) (1). Membrane anchorage of Ole-4 (likely via its 16- carbon aliphatic chain; 2) disrupts the PI3K/Akt/mTOR axis either by affecting the availability of PIP3 (3), or by preventing PIP3 interaction with Akt at the cell membrane (4). Downstream decreased activity (↓) of key kinases, including Akt1/2, PKAα and Pim2/3, likely suppresses mTORC1, which consequently reduces the activity of P70S6KB (5). These effects result in impaired cell cycle progression and reduced proliferation (6), reduced protein synthesis (7), and increased pro-apoptotic signaling (8) via blockade of BAD inhibition (9). In addition, suppression of IKKα (↓) dampens NF-κB-driven survival pathways, while reduced Src activity attenuates cell migration and metastatic potential (10). These effects culminate in tumor cell apoptosis (8) and the subsequent release of tumor antigens (Ag) (11). Tumor antigens are processed and presented by professional antigen-presenting cells (APC), leading to the activation of cytotoxic T cells (Tc), helper T cells (Th) and natural killer (NK) cells (12). Activated tumor antigen-reactive immune effectors infiltrate the tumor mass (13), secrete cytokines [e.g., tumor necrosis factor (TNF)-α, interleukin (IL)-2, interferon (IFN)-γ] and release the content of their cytotoxic granules (perforin, granzyme B), leading to tumor cell clearance (14). Pamgene-identified kinases are shown in red. Molecules implicated in the affected pathways are shown in gray
Paper: Ole-4, a novel synthetic derivative of Oleuropein, enhances antitumor immunity and modulates kinase activity-dependent signaling. Nikolaos V. Angelis, et al. J Transl Med. 2026;24(NA). PMC13147625, F7
Pathway figure: Action of Ole-4
